Organism: Arabidopsis thaliana

Components:
1. SAG101 (Senescence-associated carboxylesterase 101, UniProt Q4F883)
2. PAD4 (Lipase-like PAD4, UniProt Q9S745)
3. EDS1 (Protein EDS1, UniProt Q9SU72)

Evidence: biological system reconstruction evidence based on inference from background scientific knowledge used in manual assertion (ECO:0005547)
References: PMID 24331460

Complex: EDS1-PAD4-SAG101 complex, variant EDS1
Complex Portal accession: CPX-1325

Functions in basal disease resistance and resistance (R) gene-mediated effector triggered immunity (ETI), regulates accumulation of the hormone salicylic acid (SA) which is a necessary component of systemic immunity. Part of a family of systemic immunity complexes: EDS1-PAD4 complexes (CPX-1324 & CPX-1618) alone are sufficient for basal resistance, partly mediated via SA. EDS1-SAG101 complexes (CPX-1321 & CPX-1617) contribute to basal and TIR-NB-LRR-type R gene-triggered resistance in the absence of PAD4. Loss of SAG101 can be compensated for by the presence of PAD4 in both resistance responses. EDS1-PAD4-SAG101 complexes (this complex & CPX-1619) are required for resistance signalling against turnip crinkle virus.

Properties: Two isoforms of EDS1 (Q9SU71 and Q9SU72) interact with PAD4 and SAG101 to form a ternary complex and function redundantly in pathogen defense. The majority of EDS1-PAD4-SAG101 complex is present in the nucleus, but preferential retention of EDS1 in the cytosol via the addition of a nuclear export signal relocates SAG101 and the ternary complex to the cytosol. Although the alpha/beta hydrolase topology of all three proteins is evolutionary conserved this complex appears to be catalytically inactive.

Gene Ontology: systemic acquired resistance, salicylic acid mediated signaling pathway (GO:0009862); plant-type hypersensitive response (GO:0009626); nucleus (GO:0005634); EDS1 disease-resistance complex (GO:0106093)